Signaling by alpha-MSH mediated by MC3R receptor via G-alpha-s (activatory)_Feeding bevaviour (Human)
GO-CAM causal activity model. Organism: Homo sapiens.

Steps, upstream to downstream:
1. receptor ligand activity, enabled by POMC [direct assay: PMID 8463333]
   input: MC3R [PMID 8463333]
   occurs in: extracellular region [PMID 18231126]
   part of: adenylate cyclase-activating G protein-coupled receptor signaling pathway (part of regulation of feeding behavior) [PMID 8463333]
   directly positively regulates (+) step 2 (MC3R melanocyte-stimulating hormone receptor activity) [direct assay: PMID 8463333]

2. melanocyte-stimulating hormone receptor activity, enabled by MC3R [direct assay: PMID 8463333]
   input: GNAS [PMID 8463333]
   occurs in: plasma membrane [PMID 8463333]
   part of: adenylate cyclase-activating G protein-coupled receptor signaling pathway (part of regulation of feeding behavior) [PMID 8463333]
   directly positively regulates (+) step 3 (GNAS G protein activity) [direct assay: PMID 8463333]

3. G protein activity, enabled by GNAS [direct assay: PMID 17110384]
   occurs in: cytoplasmic side of plasma membrane [PMID 12135370]
   part of: adenylate cyclase-activating G protein-coupled receptor signaling pathway [PMID 17110384]
   directly positively regulates (+) step 4 (ADCY6 adenylate cyclase activity) [direct assay: PMID 17110384]

4. adenylate cyclase activity, enabled by ADCY6 [direct assay: PMID 17916776, PMID 23842570]
   output: 3',5'-cyclic AMP [PMID 17916776, PMID 23842570]
   part of: adenylate cyclase-activating G protein-coupled receptor signaling pathway [PMID 17110384]

Gene products: ADCY6, GNAS, MC3R, POMC